A drug group

Class:
* Antineoplastic
* DG01596  Aromatase inhibitor

Name of this drug group: Liarozole
KEGG drug group DG01293

Members:
* D03781  Liarozole fumarate (USAN)
* D03784  Liarozole hydrochloride (USAN)
